Pathway figure: NFKB activation in cancer
Paper: The Role of the NF-kappaB Transcriptome and Proteome as Biomarkers in Human Head and Neck Squamous Cell Carcinomas. Zhong Chen, et al. Biomark Med. ;2(4):409-426. PMC2681266, Figure 1
Text mining of the figure suggests these Homo sapiens genes: EGFR, LTB, RELA

Caption: NF-κB activation in cancer. NF-κB activation in cancer development is linked with chronic exposure to bacteria, certain viral products, chemical promoters, and carcinogens and reactive oxygen species (ROS), which cause repeated DNA damage. Induction also occurs in response to cytotoxic chemotherapy and ionizing radiation. A. Canonical NF-κB Pathway activation occurs in response these bacterial, viral, chemical or physical stimuli; by aberrant cytokine, integrin and growth factor ligand/receptor activation (e.g., TNFR, IL-1R, Integrin α6β4, EGFR, Her2/Neu and other serum factors); expression of activating fusion proteins following translocations (BCR-ABL, MALT1); or aberrant activation by intermediate kinases (e.g., PI3K, CK2, AKT). Intermediate kinases convey signals to the Inhibitor-κB complex formed by IKKα, β and γ, and IKKβ phosphorylates Inhibitor-κB, marking it for ubiquitiantion by E3 ligase βTrCP (SCF) and proteasome degradation. P105/RELA or cREL is processed to NF-κB1 (p50)/RELA or cREL heterodimers, which translocate to the nucleus, and bind promoters of genes regulating proliferation, apoptosis, migration inflammation, angiogenesis and innate immunity. B. Alternative or Non-canonical Pathway. The alternative pathway may be activated by other TNF family members via NIK, and involves IKKα/ IKKα homodimers, which activate NF-κB2/p100 for processing into p52/RELB heterodimers. The REL-B/p52 heterodimer then translocates into the nucleus to bind the promoter of genes whose products are important for the malignant phenotype in some cancers and B cell development and adaptive immunity. Abbreviations: NF-κB, nuclear factor κB; IKK, Inhibitor-κB kinase; NIK, NF-κB inducing kinase; IL-1R, Interleukin 1 Receptor; EGFR, Epidermal Growth Factor Receptor; TNFR, Tumor Necrosis Factor Receptor; PI3-K, phosphatidylinositol 3-kinase.
